TSSK1B (Homo sapiens): relations recorded in Comparative Toxicogenomics Database

TSSK1B is affected by benzo[a]pyrene [PMID 27901495]; sunitinib [PMID 31533062]; valproic acid [PMID 29154799].